Complex: NXF2-NXT2 mRNA nuclear export factor complex
Organism: Homo sapiens
Complex Portal accession: CPX-2401
Assembly: Heterotetramer

Mediates the export of bulk mRNA through direct interactions with both the mRNA cargo and nuclear pore proteins that contain characteristic phenylalanine-glycine repeating sequence motifs (FG-nucleoporins or FG-nups).

Properties: Two copies of the NXF2-NXT2 heterodimer form an intimate domain-swapped dimer in which the linkers between the NXF2 RRM LRR and NTF2-like RNA binding motifs interact with NXT2, generating a 2-fold symmetric flat platform in which the NXT2 RNA-binding motif NFT2 is aligned with those from NXF2. The FG nucleoporin binding sites are also placed in a structurally compatible location with respect to the proposed RNA binding surface.

Gene Ontology: mRNA binding (GO:0003729); nucleus (GO:0005634); mRNA export from nucleus (GO:0006406); nuclear RNA export factor complex (GO:0042272)

Components:
NXF2 (Nuclear RNA export factor 2, UniProt Q9GZY0), 2 copies
NXT2 (NTF2-related export protein 2, UniProt Q9NPJ8), 2 copies

Evidence: physical interaction evidence used in manual assertion (ECO:0000353); intact:EBI-24693079